Possible Homo sapiens genes, matched automatically to the figure's text: MDH1, CYP1A1, NRP1, KIT, AR, GOT1, VEGFA, COL4A2, PPARA, CKMT2, FGF6, APLNR, COL4A1

Caption: miRNA-TF-target regulatory network. A circle represents upregulated DEGs; a rhombus represents downregulated DEGs; green triangles represent miRNAs; yellow hexagons represent TFs. Brown, blue and red represent the DEGs belonging to the brown, blue and red modules, respectively. miRNA, microRNA; TFs, transcription factors; DEGs, differentially expressed genes.
Paper: miR-29 mediates exercise-induced skeletal muscle angiogenesis by targeting VEGFA, COL4A1 and COL4A2 via the PI3K/Akt signaling pathway. Lei Chen, et al. Mol Med Rep. 2020 Aug;22(2):661-670. PMC7339600, F6
Pathway figure: miRNA-TF-target regulatory network
